Reaction: H+ + NADPH + O2 + 15-Methyl-palmitic acid <-> H2O + NADP+ + omega-Hydroxy-15-methylpalmitate (SABIO-RK)

Mycobacterium tuberculosis: methyl-branched lipid omega-hydroxylase (EC 1.14.15.14), cyp124 (P9WPP3). Source: Biochemical and structural characterization of CYP124: a methyl-branched lipid omega-hydroxylase from Mycobacterium tuberculosis (PMID 19933331).
  NADPH + O2 + 15-Methyl-palmitic acid + H+ => omega-Hydroxy-15-methylpalmitate + H2O + NADP+